A glycan

## Properties
Mass: 2256
Composition: (Gal)2 (GlcNAc)4 (Man)3 (Neu5Gc)2

This glycan is (Gal)2 (GlcNAc)4 (Man)3 (Neu5Gc)2.
KEGG glycan G03912

## Cross-references
CCSD
GlyTouCan: G29248WR
JCGGDB: JCGG-STR010551
